N,N-dimethyl-4-(6-benzothiazolylazo)aniline
Rattus norvegicus, Comparative Toxicogenomics Database, MeSH C012103

N,N-dimethyl-4-(6-benzothiazolylazo)aniline results in increased expression of mRNA:
- Gstp1 (PMID 3124819)
